Organism: Homo sapiens

Regulation collected from pathway and interaction resources:
1. MTOR (Serine/threonine-protein kinase mTOR) inhibits [this gene product] [HINT, HPRD, PhosphoSite, REACH, RLIMS-P, SIGNOR, Sparser, Wang, iPTMnet; PMID 19446321, 22017875, 22017877, 34519268, 34519269, 22017876, 28086984]
2. RPS6KA1 (Ribosomal protein S6 kinase alpha-1) inhibits [this gene product] [PhosphoSite, REACH, SIGNOR, iPTMnet; PMID 22017876, 22017877]
3. CHKA (Choline kinase alpha) inhibits [this gene product] [REACH, SIGNOR, Sparser; PMID 22017875]
4. CREB1 (Cyclic AMP-responsive element-binding protein 1) activates [this gene product] [SPIKE; PMID 20864035]
5. CSNK1A1 (Casein kinase I isoform alpha) inhibits [this gene product] [PhosphoSite, SIGNOR, iPTMnet; PMID 22017877]
6. MAPK3 (Mitogen-activated protein kinase 3) activates [this gene product] [SIGNOR; PMID 35216969]
7. RNF7 (RING-box protein 2) inhibits [this gene product] [SIGNOR; PMID 23136067]
8. RPS6KB1 (Ribosomal protein S6 kinase beta-1) inhibits [this gene product] [PhosphoSite, REACH, SIGNOR, iPTMnet; PMID 22017876]
9. SYK (Tyrosine-protein kinase SYK) inhibits [this gene product] [SIGNOR; PMID 34634301]
10. USP7 (Ubiquitin C-terminal hydrolase 7) activates [this gene product] [BioGRID, SIGNOR; PMID 35216969]
11. Signalling regulators without a cited paper, each activates [this gene product]: AKT1, AKT2, RHEB, TSC1, TSC2 [Wang]
12. Signalling regulators without a cited paper, each inhibits [this gene product]: RRAGA, RRAGB, RRAGC, RRAGD [Wang]
13. Phosphorylation at Thr149 by CSNK1A1 [PhosphoSite]
14. Phosphorylation at Ser235 by MAPK3 [SIGNOR; PMID 35216969]
15. Phosphorylation at Ser263 by CSNK1A1 [PhosphoSite]
16. Phosphorylation at Ser265 by MTOR [HPRD, PhosphoSite]
17. Phosphorylation at Ser286 by RPS6KA1 [PhosphoSite, REACH, SIGNOR; PMID 22017876, 22017877]; MTOR [PhosphoSite, REACH, Sparser; PMID 22017875, 22017877]; CSNK1A1 [PhosphoSite, SIGNOR; PMID 22017877]; RPS6KB1 [PhosphoSite, REACH, SIGNOR; PMID 22017876]; CHKA [SIGNOR, Sparser; PMID 22017875]
18. Phosphorylation at Ser287 by RPS6KA1 [PhosphoSite, REACH, SIGNOR; PMID 22017876, 22017877]; CSNK1A1 [PhosphoSite, SIGNOR; PMID 22017877]; RPS6KB1 [PhosphoSite, REACH, SIGNOR; PMID 22017876]; CHKA [SIGNOR, Sparser; PMID 22017875]
19. Phosphorylation at Tyr289 by SYK [PhosphoSite, SIGNOR; PMID 34634301]
20. Phosphorylation at Ser291 by RPS6KA1 [PhosphoSite, REACH, SIGNOR; PMID 22017876, 22017877]; CSNK1A1 [PhosphoSite, SIGNOR; PMID 22017877]; RPS6KB1 [PhosphoSite, REACH, SIGNOR; PMID 22017876]
21. Phosphorylation at Ser293 by MTOR [PhosphoSite, REACH, RLIMS-P, SIGNOR, Sparser; PMID 22017875, 22017877, 28086984]
22. Phosphorylation at Thr295 by MTOR [PhosphoSite]
23. Phosphorylation at Ser299 by MTOR [PhosphoSite, REACH, SIGNOR, Sparser; PMID 22017875, 22017877, 28086984]

Intercellular roles and location: intracellular

Target: DEPTOR
Identifier: Q8TB45
Protein name: DEP domain-containing mTOR-interacting protein